Blood group synthesis in Homo sapiens
Subsystem of Recon3D, a genome-scale metabolic model of Homo sapiens, version 3.01. It holds 48 reactions and 13 genes.

- Galactosyl Glucosyl Ceramide + Uridine-5'-Diphosphate-N-Acetyl-Alpha-D-Glucosamine => H+ + Uridine Diphosphate + Lactotriaosylceramide in the Golgi apparatus. UDP-GlcNac:Betagal Beta-1, 3-N-Acetylglucosaminyltransferase 5, encoded by B3GNT5.
- Uridine-5'-Diphosphate-D-Galactose + Lactotriaosylceramide => H+ + Uridine Diphosphate + D-Glucosylceramide in the Golgi apparatus. Beta Galactosyltransferase (EC 2.4.1.86), no gene assigned. general reaction - no gene association get NJ
- D-Glucosylceramide + Guanosine-5'-Diphosphate-L-Fucose => H+ + Type Ih Glycolipid + GDP in the Golgi apparatus. Galactoside 2-Alpha-L-Fucosyltransferase 1 (EC 2.4.1.69), encoded by FUT1. PMID 2118655.
- Type Ih Glycolipid + Uridine-5'-Diphosphate-N-Acetyl-D-Galactosamine => H+ + Uridine Diphosphate + Type Ia Glycolipid in the Golgi apparatus. Abo Blood Group (Transferase A, Alpha 1-3-N-Acetylgalactosaminyltransferase (EC 2.6.1.39), encoded by ABO. PMID 11421346, 12198488, 2121736.
- Type Ia Glycolipid + Guanosine-5'-Diphosphate-L-Fucose => H+ + GDP + (Gal)2 (GalNac)1 (Glc)1 (GlcNac)1 (LFuc)2 (Cer)1 in the Golgi apparatus. Fucosyltransferase 3 (Galactoside 3 (4)-L-Fucosyltransferase, Lewis Blood Group Included) 1 (EC 2.4.1.65), encoded by FUT3. PMID 12424536, 12493760, 1977660.
- Uridine-5'-Diphosphate-D-Galactose + Type Ih Glycolipid => H+ + Uridine Diphosphate + Gal-Alpha1->3(Fuc-Alpha1->2)Gal-Beta1->3GlcNac-Beta1->3LacCer in the Golgi apparatus. Abo Blood Group (Transferase A, Alpha 1-3-N-Acetylgalactosaminyltransferase, encoded by ABO. PMID 11421346, 12198488, 2121736.
- Gal-Alpha1->3(Fuc-Alpha1->2)Gal-Beta1->3GlcNac-Beta1->3LacCer + Guanosine-5'-Diphosphate-L-Fucose => H+ + GDP + (Gal)3 (Glc)1 (GlcNac)1 (LFuc)2 (Cer)1 in the Golgi apparatus. Fucosyltransferase 3 (Galactoside 3 (4)-L-Fucosyltransferase, Lewis Blood Group Included) 1 (EC 2.4.1.65), encoded by FUT3. PMID 12424536, 12493760, 1977660.
- Type Ih Glycolipid + Guanosine-5'-Diphosphate-L-Fucose => H+ + GDP + Leb Glycolipid in the Golgi apparatus. Fucosyltransferase 3 (Galactoside 3 (4)-L-Fucosyltransferase, Lewis Blood Group Included) 1 (EC 2.4.1.65), encoded by FUT3. PMID 12424536, 12493760, 1977660.
- Type Ih Glycolipid + Guanosine-5'-Diphosphate-L-Fucose => GDP + Lea Glycolipid in the Golgi apparatus. 3-Galactosyl-N-Acetylglucosaminide 4-Alpha-L-Fucosyltransferase (EC 2.4.1.65), encoded by FUT5 or FUT6 or FUT3.
- D-Glucosylceramide + Guanosine-5'-Diphosphate-L-Fucose => H+ + GDP + Lea Glycolipid in the Golgi apparatus. Fucosyltransferase 3 (Galactoside 3 (4)-L-Fucosyltransferase, Lewis Blood Group Included) 1 (EC 2.4.1.65), encoded by FUT3. PMID 12424536, 12493760, 1977660.
- D-Glucosylceramide + Cytidine-5'-Monophosphate-N-Acetyl-Beta-Neuraminate => H+ + Cytidine 5'-Monophosphate + (Gal)3 (Glc)1 (GlcNac)1 (Cer)1 in the Golgi apparatus. St3 Beta-Galactoside Alpha-2, 3-Sialyltransferase 3 (EC 2.4.99.6), encoded by ST3GAL3 or ST3GAL3 or ST3GAL3 or ST3GAL3 or ST3GAL3 or ST3GAL3 or ST3GAL3 or ST3GAL3 or ST3GAL3 or ST3GAL3 or ST3GAL3. PMID 8333853.
- Guanosine-5'-Diphosphate-L-Fucose + (Gal)3 (Glc)1 (GlcNac)1 (Cer)1 => H+ + GDP + Iv3-A-Neu5Ac,Iii4-A-Fuc-Lc4Cer in the Golgi apparatus. Fucosyltransferase 3 (Galactoside 3 (4)-L-Fucosyltransferase, Lewis Blood Group Included) 1 (EC 2.4.1.65), encoded by FUT3. PMID 12424536, 12493760, 1977660.
- Uridine-5'-Diphosphate-D-Galactose + Lactotriaosylceramide => H+ + Uridine Diphosphate + Lactoneotetraosylceramide in the Golgi apparatus. UDP-GlcNac:Betagal Beta-1, 3-N-Acetylglucosaminyltransferase 3, Golgi Apparatus, encoded by B3GNT3. PMID 10072769.
- Uridine-5'-Diphosphate-N-Acetyl-Alpha-D-Glucosamine + Lactoneotetraosylceramide => H+ + Uridine Diphosphate + N-Acetyl-D-Glucosaminyl-1,3-Beta-D-Galactosyl-1,4-N-Acetyl-Beta-D-Glucosaminyl-1,3-Beta-D-Galactosyl-1,4-Beta-D-Glucosylceramide in the Golgi apparatus. UDP-GlcNac:Betagal Beta-1, 3-N-Acetylglucosaminyltransferase 1 (EC 2.4.1.62), encoded by B3GNT2. PMID 12855703.
- Uridine-5'-Diphosphate-D-Galactose + N-Acetyl-D-Glucosaminyl-1,3-Beta-D-Galactosyl-1,4-N-Acetyl-Beta-D-Glucosaminyl-1,3-Beta-D-Galactosyl-1,4-Beta-D-Glucosylceramide => H+ + Uridine Diphosphate + Nlc6Cer in the Golgi apparatus. UDP-GlcNac:Betagal Beta-1, 3-N-Acetylglucosaminyltransferase 3, Golgi Apparatus, encoded by B3GNT3. PMID 10072769.
- Uridine-5'-Diphosphate-N-Acetyl-Alpha-D-Glucosamine + Nlc6Cer => H+ + Uridine Diphosphate + Nlc7Cer in the Golgi apparatus. UDP-GlcNac:Betagal Beta-1, 3-N-Acetylglucosaminyltransferase 1 (EC 2.4.1.62), encoded by B3GNT2 or B3GNT2. PMID 12855703.
- Uridine-5'-Diphosphate-D-Galactose + Nlc7Cer => H+ + Uridine Diphosphate + Nlc8Cer in the Golgi apparatus. UDP-GlcNac:Betagal Beta-1, 3-N-Acetylglucosaminyltransferase 3, Golgi Apparatus, encoded by B3GNT3. PMID 10072769.
- Nlc8Cer + Guanosine-5'-Diphosphate-L-Fucose => H+ + GDP + (Gal)4 (Glc)1 (GlcNac)3 (LFuc)1 (Cer)1 in the Golgi apparatus. Alpha- (1, 3)-Fucosyltransferase (EC 2.4.1.152), encoded by FUT9. PMID 10386598.
- Guanosine-5'-Diphosphate-L-Fucose + (Gal)4 (Glc)1 (GlcNac)3 (LFuc)1 (Cer)1 => H+ + GDP + (Gal)4 (Glc)1 (GlcNac)3 (LFuc)2 (Cer)1 in the Golgi apparatus. Alpha- (1, 3)-Fucosyltransferase (EC 2.4.1.152), encoded by FUT9. PMID 10386598.
- Guanosine-5'-Diphosphate-L-Fucose + (Gal)4 (Glc)1 (GlcNac)3 (LFuc)2 (Cer)1 => H+ + GDP + (Gal)4 (Glc)1 (GlcNac)3 (LFuc)3 (Cer)1 in the Golgi apparatus. Alpha- (1, 3)-Fucosyltransferase (EC 2.4.1.152), encoded by FUT9. PMID 10386598.
- Nlc6Cer + Guanosine-5'-Diphosphate-L-Fucose => H+ + Vi2Fuc-Nlc6 + GDP in the Golgi apparatus. Galactoside 2-Alpha-L-Fucosyltransferase 1 (EC 2.4.1.69), encoded by FUT1. PMID 2118655.
- Uridine-5'-Diphosphate-N-Acetyl-D-Galactosamine + Vi2Fuc-Nlc6 => H+ + Uridine Diphosphate + (Gal)3 (GalNac)1 (Glc)1 (GlcNac)2 (LFuc)1 (Cer)1 in the Golgi apparatus. Abo Blood Group (Transferase A, Alpha 1-3-N-Acetylgalactosaminyltransferase, encoded by ABO. PMID 11421346, 12198488, 2121736.
- Uridine-5'-Diphosphate-D-Galactose + (Gal)3 (GalNac)1 (Glc)1 (GlcNac)2 (LFuc)1 (Cer)1 => H+ + Uridine Diphosphate + (Gal)4 (GalNac)1 (Glc)1 (GlcNac)2 (LFuc)1 (Cer)1 in the Golgi apparatus. UDP-GlcNac:Betagal Beta-1, 3-N-Acetylglucosaminyltransferase 3, Golgi Apparatus, encoded by B3GNT3. PMID 10072769.
- (Gal)4 (GalNac)1 (Glc)1 (GlcNac)2 (LFuc)1 (Cer)1 + Guanosine-5'-Diphosphate-L-Fucose => H+ + (Gal)4 (GalNac)1 (Glc)1 (GlcNac)2 (LFuc)2 (Cer)1 + GDP in the Golgi apparatus. Galactoside 2-Alpha-L-Fucosyltransferase 1 (EC 2.4.1.69), encoded by FUT1. PMID 2118655.
- Uridine-5'-Diphosphate-N-Acetyl-D-Galactosamine + (Gal)4 (GalNac)1 (Glc)1 (GlcNac)2 (LFuc)2 (Cer)1 => H+ + Uridine Diphosphate + Type Iiiab in the Golgi apparatus. Abo Blood Group (Transferase A, Alpha 1-3-N-Acetylgalactosaminyltransferase, encoded by ABO. PMID 11421346, 12198488, 2121736.
- Uridine-5'-Diphosphate-D-Galactose + Vi2Fuc-Nlc6 => H+ + Uridine Diphosphate + (Gal)4 (Glc)1 (GlcNac)2 (LFuc)1 (Cer)1 in the Golgi apparatus. Abo Blood Group (Transferase A, Alpha 1-3-N-Acetylgalactosaminyltransferase, encoded by ABO. PMID 11421346, 12198488, 2121736.
- Vi2Fuc-Nlc6 + Guanosine-5'-Diphosphate-L-Fucose => H+ + GDP + (Gal)3 (Glc)1 (GlcNac)2 (LFuc)2 (Cer)1 in the Golgi apparatus. Alpha- (1, 3)-Fucosyltransferase (EC 2.4.1.152), encoded by FUT9. PMID 10386598.
- Guanosine-5'-Diphosphate-L-Fucose + (Gal)3 (Glc)1 (GlcNac)2 (LFuc)2 (Cer)1 => H+ + GDP + (Gal)3 (Glc)1 (GlcNac)2 (LFuc)3 (Cer)1 in the Golgi apparatus. Alpha- (1, 3)-Fucosyltransferase (EC 2.4.1.152), encoded by FUT9. PMID 10386598.
- Nlc6Cer + Guanosine-5'-Diphosphate-L-Fucose => H+ + GDP + V3Fuc-Nlc6Cer in the Golgi apparatus. Alpha- (1, 3)-Fucosyltransferase (EC 2.4.1.152), encoded by FUT9. PMID 10386598.
- Guanosine-5'-Diphosphate-L-Fucose + V3Fuc-Nlc6Cer => H+ + GDP + V3Fuc,Iii3Fuc-Nlc6Cer in the Golgi apparatus. Alpha- (1, 3)-Fucosyltransferase (EC 2.4.1.152), encoded by FUT9. PMID 10386598.
- Nlc6Cer + Guanosine-5'-Diphosphate-L-Fucose => H+ + GDP + Iii3Fuc-Nlc6Cer in the Golgi apparatus. Alpha- (1, 3)-Fucosyltransferase (EC 2.4.1.152), encoded by FUT9. PMID 10386598.
- Uridine-5'-Diphosphate-N-Acetyl-Alpha-D-Glucosamine + Nlc6Cer => H+ + Uridine Diphosphate + (Gal)3 (Glc)1 (Glcnac)3 (Cer)1 in the Golgi apparatus. N-Acetyllactosaminide Beta-1, 6-N-Acetylglucosaminyl-Transferase (EC 2.4.1.150), encoded by GCNT2. PMID 15161861, 8449405.
- Uridine-5'-Diphosphate-D-Galactose + (Gal)3 (Glc)1 (Glcnac)3 (Cer)1 => H+ + Uridine Diphosphate + I-Antigen in the Golgi apparatus. UDP-GlcNac:Betagal Beta-1, 3-N-Acetylglucosaminyltransferase 3, Golgi Apparatus, encoded by B3GNT3. PMID 10072769.
- I-Antigen + 2 Guanosine-5'-Diphosphate-L-Fucose => 2 H+ + (Gal)4 (Glc)1 (GlcNac)3 (LFuc)2 (Cer)1 + 2 GDP in the Golgi apparatus. Galactoside 2-Alpha-L-Fucosyltransferase 1 (EC 2.4.1.69), encoded by FUT1. PMID 2118655.
- 2 Uridine-5'-Diphosphate-D-Galactose + (Gal)4 (Glc)1 (GlcNac)3 (LFuc)2 (Cer)1 => 2 H+ + 2 Uridine Diphosphate + (Gal)6 (Glc)1 (GlcNac)3 (LFuc)2 (Cer)1 in the Golgi apparatus. Abo Blood Group (Transferase A, Alpha 1-3-N-Acetylgalactosaminyltransferase, encoded by ABO. PMID 11421346, 12198488, 2121736.
- Nlc6Cer + Cytidine-5'-Monophosphate-N-Acetyl-Beta-Neuraminate => H+ + Vi3Neuac-Nlc6Cer + Cytidine 5'-Monophosphate in the Golgi apparatus. Type 2 Lactosamine Alpha-2, 3-Sialyltransferase (EC 2.6.1.44), encoded by ST3GAL6. PMID 10206952.
- Lactoneotetraosylceramide + Guanosine-5'-Diphosphate-L-Fucose => H+ + Type Iih Glycolipid + GDP in the Golgi apparatus. Galactoside 2-Alpha-L-Fucosyltransferase 1 (EC 2.4.1.69), encoded by FUT1. PMID 2118655.
- Uridine-5'-Diphosphate-D-Galactose + Type Iih Glycolipid => H+ + Uridine Diphosphate + (Gal)3 (Glc)1 (GlcNac)1 (LFuc)1 (Cer)1 in the Golgi apparatus. Abo Blood Group (Transferase A, Alpha 1-3-N-Acetylgalactosaminyltransferase, encoded by ABO. PMID 11421346, 12198488, 2121736.
- Uridine-5'-Diphosphate-N-Acetyl-D-Galactosamine + Type Iih Glycolipid => H+ + Uridine Diphosphate + (Gal)2 (GalNac)1 (Glc)1 (GlcNac)1 (LFuc)1 (Cer)1 in the Golgi apparatus. Abo Blood Group (Transferase A, Alpha 1-3-N-Acetylgalactosaminyltransferase, encoded by ABO. PMID 11421346, 12198488, 2121736.
- Uridine-5'-Diphosphate-D-Galactose + (Gal)2 (GalNac)1 (Glc)1 (GlcNac)1 (LFuc)1 (Cer)1 => H+ + Uridine Diphosphate + (Gal)3 (GalNac)1 (Glc)1 (GlcNac)1 (LFuc)1 (Cer)1 in the Golgi apparatus. UDP-GlcNac:Betagal Beta-1, 3-N-Acetylglucosaminyltransferase 3, Golgi Apparatus (EC 2.4.1.86), encoded by B3GNT3. PMID 10072769.
- (Gal)3 (GalNac)1 (Glc)1 (GlcNac)1 (LFuc)1 (Cer)1 + Guanosine-5'-Diphosphate-L-Fucose => H+ + Type Iiih Glycolipid + GDP in the Golgi apparatus. Galactoside 2-Alpha-L-Fucosyltransferase 1 (EC 2.4.1.69), encoded by FUT1. PMID 2118655.
- Uridine-5'-Diphosphate-N-Acetyl-D-Galactosamine + Type Iiih Glycolipid => H+ + Uridine Diphosphate + Type Iiia Glycolipid in the Golgi apparatus. Abo Blood Group (Transferase A, Alpha 1-3-N-Acetylgalactosaminyltransferase, encoded by ABO. PMID 11421346, 12198488, 2121736.
- Type Iih Glycolipid + Guanosine-5'-Diphosphate-L-Fucose => H+ + GDP + Ley Glycolipid in the Golgi apparatus. Alpha- (1, 3)-Fucosyltransferase (EC 2.4.1.152), encoded by FUT9. PMID 10386598.
- Type Iih Glycolipid + Guanosine-5'-Diphosphate-L-Fucose => GDP + Lea Glycolipid in the Golgi apparatus. HMR 8287 (EC 2.4.1.-), encoded by FUT9.
- Lactoneotetraosylceramide + Guanosine-5'-Diphosphate-L-Fucose => H+ + GDP + Lacto-N-Fucopentaosyl Iii Ceramide in the Golgi apparatus. Alpha- (1, 3)-Fucosyltransferase (EC 2.4.1.152), encoded by FUT9. PMID 10386598.
- Lactoneotetraosylceramide + Cytidine-5'-Monophosphate-N-Acetyl-Beta-Neuraminate => H+ + Cytidine 5'-Monophosphate + Alpha-N-Acetylneuraminyl-2,3-Beta-D-Galactosyl-1,4-N-Acetyl-Beta-D-Glucosaminyl-1,3-Beta-D-Galactosyl-1,4-D-Glucosylceramide in the Golgi apparatus. Type 2 Lactosamine Alpha-2, 3-Sialyltransferase (EC 2.4.99.10), encoded by ST3GAL6. PMID 10206952.
- Guanosine-5'-Diphosphate-L-Fucose + Alpha-N-Acetylneuraminyl-2,3-Beta-D-Galactosyl-1,4-N-Acetyl-Beta-D-Glucosaminyl-1,3-Beta-D-Galactosyl-1,4-D-Glucosylceramide => H+ + GDP + Iv3-A-Neuac,Iii3-A-Fuc-Nlc4Cer in the Golgi apparatus. Alpha- (1, 3)-Fucosyltransferase (EC 2.4.1.152), encoded by FUT9. PMID 10386598.
- Cytidine-5'-Monophosphate-N-Acetyl-Beta-Neuraminate + Alpha-N-Acetylneuraminyl-2,3-Beta-D-Galactosyl-1,4-N-Acetyl-Beta-D-Glucosaminyl-1,3-Beta-D-Galactosyl-1,4-D-Glucosylceramide => H+ + 3',8'-LD1 + Cytidine 5'-Monophosphate in the Golgi apparatus. Alpha-2, 8-Sialyltransferase 8E (EC 2.4.99.8), encoded by ST8SIA5. PMID 9199191.